Organism: Parafrankia sp. (strain EAN1pec)

Sub-pathway: L-histidine from 5-phospho-alpha-D-ribose 1-diphosphate
Step 4 of 9: 1-(5-phosphoribosyl)-5-[(5-phosphoribosylamino)methylideneamino] imidazole-4-carboxamide isomerase, gene hisA (Franean1_1923), UniProt A8LGR0, EC 5.3.1.16
  1-(5-phospho-beta-D-ribosyl)-5-[(5-phospho-beta-D-ribosylamino)methylideneamino]imidazole-4-carboxamide = 5-[(5-phospho-1-deoxy-D-ribulos-1-ylimino)methylamino]-1-(5-phospho-beta-D-ribosyl)imidazole-4-carboxamide [RHEA:15469]
  Location: Cytoplasm
  Evidence for the pathway: by sequence model
Step 6 of 9: Imidazoleglycerol-phosphate dehydratase, gene hisB (Franean1_1918), UniProt A8LGQ5, EC 4.2.1.19
  D-erythro-1-(imidazol-4-yl)glycerol 3-phosphate = 3-(imidazol-4-yl)-2-oxopropyl phosphate + H2O [RHEA:11040]
  Location: Cytoplasm
  Evidence for the pathway: by sequence model

Pathway: L-histidine biosynthesis (amino-acid biosynthesis) in Parafrankia sp. (strain EAN1pec).
